Spermine
organism not stated, Comparative Toxicogenomics Database, MeSH D013096

Interactions in context:
- [SAO protein co-treated with Spermine] results in increased susceptibility to Docetaxel (PMID 17610128)
- [SAO protein co-treated with Spermine] results in increased susceptibility to Etoposide (PMID 17610128)

Effects on cell and tissue processes:
- [SAO protein co-treated with Spermine] results in increased apoptotic process (PMID 17610128)
- [SAO protein co-treated with Spermine] promotes the reaction [Docetaxel results in increased cell death] (PMID 17610128)
- [SAO protein co-treated with Spermine] promotes the reaction [Etoposide results in increased cell death] (PMID 17610128)
- [SAO protein co-treated with Spermine] results in decreased cell population proliferation (PMID 17610128)
- Spermine affects regulation of NMDA receptor activity (PMID 15982768)
- [SAO protein co-treated with Spermine] results in increased response to oxidative stress (PMID 17610128)
